RHEA:23852: catechol 1,2-dioxygenase

Enzyme classification: EC 1.13.11.1, catechol 1,2-dioxygenase
Equation: catechol + O2 = cis,cis-muconate + 2 H(+)
Left side:
- catechol: CHEBI:18135; formula C6H6O2, charge 0; SMILES Oc1ccccc1O
- O2 [dioxygen]: CHEBI:15379; formula O2, charge 0; SMILES O=O
Right side:
- cis,cis-muconate: CHEBI:32379; formula C6H4O4, charge -2; SMILES O=C([O-])/C=C\C=C/C(=O)[O-]
- 2 x H(+) [hydron]: CHEBI:15378; formula H, charge 1; SMILES [H+]
Reaction SMILES (left to right): OC1=C(O)C=CC=C1.O=O>>O=C([O-])/C=C\C=C/C(=O)[O-].[H+].[H+]
Status: approved, chemically balanced.
Gene Ontology function: GO:0018576 catechol 1,2-dioxygenase activity
Cross-references: MetaCyc CATECHOL-12-DIOXYGENASE-RXN; KEGG R00817

Enzymes curated in Swiss-Prot (13 proteins, 11 organisms):
- Alcaligenes sp. (strain NyZ215): onpC, Catechol 1,2-dioxygenase (A7KS56; physiological direction left-to-right; experimental; PMID:17616586)
- Aspergillus niger (strain ATCC MYA-4892 / CBS 513.88 / FGSC A1513): hqdA, Intradiol ring-cleavage dioxygenase hqdA (A2QAP8; physiological direction left-to-right; experimental)
- Candida albicans (strain SC5314 / ATCC MYA-2876) (Yeast): HQD2, Catechol 1,2-dioxygenase (P86029; physiological direction left-to-right; experimental; PMID:17089147)
- Rhodococcus jostii (strain RHA1): catA, Catechol 1,2-dioxygenase (C0HMM9; physiological direction left-to-right; experimental; PMID:17142403)
- Rhodococcus opacus (Nocardia opaca): clcA, 4-chlorocatechol 1,2-dioxygenase (O67987; experimental; PMID:7813460); catA, Catechol 1,2-dioxygenase (P95607; physiological direction left-to-right; experimental; PMID:20040374)
- Acinetobacter baylyi (strain ATCC 33305 / BD413 / ADP1): catA, Catechol 1,2-dioxygenase (P07773; physiological direction left-to-right; curator inference; PMID:10801478)
- Acinetobacter calcoaceticus: Catechol 1,2-dioxygenase (P83715; physiological direction left-to-right; by similarity)
- Acinetobacter guillouiae (Acinetobacter genomosp. 11): catA, Catechol 1,2-dioxygenase (Q43984; physiological direction left-to-right; by similarity)
- Acinetobacter lwoffii: catA1, Catechol 1,2-dioxygenase 1 (O33948; physiological direction left-to-right; by similarity); catA2, Catechol 1,2-dioxygenase 2 (O33950; physiological direction left-to-right; by similarity)
- Acinetobacter radioresistens: Catechol 1,2-dioxygenase (P81422; physiological direction left-to-right; by similarity)
- Pseudomonas sp. (strain EST1001): pheB, Catechol 1,2-dioxygenase (P31019; physiological direction left-to-right; by similarity)

Literature: PMID:17089147, PMID:3752997
